iBWG_1329: Exchange
Organism: Escherichia coli BW2952
4 reactions and 5 genes.

reaction | equation | compartment | EC | gene rule | PMID
SLCYSS: O-acetyl-L-serine sulfhydrylase | O-Acetyl-L-serine + Thiosulfate => Acetate + S-Sulfo-L-cysteine | cytosol | 2.5.1.47 | BWG_RS12070 | -
GTHPi_copy2: Glutathione peridoxase | 2 Reduced glutathione + Hydrogen peroxide => Oxidized glutathione + 2 H2O | cytosol | 1.11.1.9 | BWG_RS08410 | -
AGMPTRCtpp: Agmatine/putrescine antiporter (periplasm) | Agmatine [periplasm] + Putrescine [cytosol] <=> Agmatine [cytosol] + Putrescine [periplasm] | several | - | BWG_RS02515 | -
DGUNC: Diguanylate cyclase | 2 GTP => Cyclic diguanosine monophosphate + 2 Diphosphate | cytosol | - | BWG_RS07400 or BWG_RS07395 | -